Pathway: pentose phosphate pathway
Organism: Trichodesmium erythraeum (strain IMS101)

Class: Carbohydrate degradation

Sub-pathway: D-ribose 5-phosphate from D-ribulose 5-phosphate (non-oxidative stage)
Step 1 of 1: Ribose-5-phosphate isomerase A, gene rpiA (Tery_2528), UniProt Q111U2, EC 5.3.1.6
  aldehydo-D-ribose 5-phosphate = D-ribulose 5-phosphate [RHEA:14657]
  Evidence for the pathway: by sequence model

Sub-pathway: D-glyceraldehyde 3-phosphate and beta-D-fructose 6-phosphate from D-ribose 5-phosphate and D-xylulose 5-phosphate (non-oxidative stage)
Step 2 of 3: Transaldolase, gene tal (Tery_0683), UniProt Q118F4, EC 2.2.1.2
  D-sedoheptulose 7-phosphate + D-glyceraldehyde 3-phosphate = D-erythrose 4-phosphate + beta-D-fructose 6-phosphate [RHEA:17053]
  Location: Cytoplasm
  Evidence for the pathway: by sequence model
